4-fluoroaniline
Homo sapiens, Comparative Toxicogenomics Database, MeSH C043455

Interactions in context:
- [[FMO1 protein co-treated with NADP] results in increased metabolism of 4-fluoro-N-methylaniline] which results in increased chemical synthesis of 4-fluoroaniline (PMID 20369854)
- [MPO protein co-treated with Hydrogen Peroxide co-treated with 5,5-dimethyl-1-pyrroline-1-oxide] results in increased metabolism of 4-fluoroaniline (PMID 20199096)
- [[MPO protein co-treated with Hydrogen Peroxide co-treated with 5,5-dimethyl-1-pyrroline-1-oxide] results in increased metabolism of 4-fluoroaniline] which results in increased expression of MPO protein modified form (PMID 20199096)
